Organism: Cupriavidus metallidurans (strain ATCC 43123 / DSM 2839 / NBRC 102507 / CH34) (Ralstonia metallidurans)

Sub-pathway: L-isoleucine from 2-oxobutanoate
Step 2 of 4: Ketol-acid reductoisomerase (NADP(+)), gene ilvC (Rmet_0913), UniProt Q1LPX7, EC 1.1.1.86
  (2R)-2,3-dihydroxy-3-methylbutanoate + NADP(+) = (2S)-2-acetolactate + NADPH + H(+) [RHEA:22068]
  (2R,3R)-2,3-dihydroxy-3-methylpentanoate + NADP(+) = (S)-2-ethyl-2-hydroxy-3-oxobutanoate + NADPH + H(+) [RHEA:13493]
  Cofactors: Mg(2+)
  Function: Involved in the biosynthesis of branched-chain amino acids (BCAA). Catalyzes an alkyl-migration followed by a ketol-acid reduction of (S)-2-acetolactate (S2AL) to yield (R)-2,3-dihydroxy-isovalerate. In the isomerase reaction, S2AL is rearranged via a Mg-dependent methyl migration to produce 3-hydroxy-3-methyl-2-ketobutyrate (HMKB). In the reductase reaction, this 2-ketoacid undergoes a metal-dependent reduction by NADPH to yield (R)-2,3-dihydroxy-isovalerate.
  Evidence for the pathway: by sequence model

Pathway: L-isoleucine biosynthesis (amino-acid biosynthesis) in Cupriavidus metallidurans (strain ATCC 43123 / DSM 2839 / NBRC 102507 / CH34) (Ralstonia metallidurans).
